Pathway figure: Polymorphisms in MicroRNA Genes And Genes Involving in NMDAR Signaling and Schizophrenia: A Case-Control Study in Chinese Han Population
Paper: Polymorphisms in MicroRNA Genes And Genes Involving in NMDAR Signaling and Schizophrenia: A Case-Control Study in Chinese Han Population. Yanxia Zhang, et al. Sci Rep. 2015;5:12984. PMC4530343, F1

Caption: . Possible roles of miRNAs in NMDA signaling pathway associated with SCZ.
